Estrogen Receptor Signaling
Treating ER-positive breast cancer: a review of the current FDA-approved SERMs and SERDs and their mechanisms of action. Nayoung Kim, et al. Oncol Rev. 2025;19(NA). PMC12018393, F2

Estrogen Receptor Signaling. The nuclear estrogen response element (ERE) pathway is depicted. 17β-Estradiol (E2), the predominant endogenous estrogen and estrogen receptor (ER) ligand, binds to the ligand binding domain (LBD/AF2) domain of the ER to undergo a conformational change. This conformational change enables the dimerization, activation, and nuclear translocation of the ER to the nucleus, where the ER complex binds to EREs in the promoter region of the target gene via the DNA-binding domain (DBD). Subsequently, this facilitates the recruitment of co-activators such as PCAF and CBP histone acetyltransferases and steroid coactivator-1 (SRC-1), thus promoting various cellular activities, including cell division, survival and proliferation. Further, E2-bound ER can also result in non-classical genomic signaling where liganded ER regulates the expression of genes in an ERE-independent manner through the direct interaction with transcription factors, including specificity protein 1 (SP1), activator protein 1 (AP-1) transcription complex, and the signal transducers and activators of transcription (STAT) family of transcription factors. Without E2, ER monomers remain predominantly in the cytoplasm in an inactive (non-DNA-binding) state, sequestered in multiprotein chaperone complexes organized around heat shock proteins bound to the ER hinge domain. The activation factor 1 (AF1) domain primarily contributes to ligand-independent activation of the ER (43–45, 47, 48). Figure generated using (50)

Automatic matches of the figure's words to Homo sapiens gene names (unchecked): SP1, PSG1, DAND5, FOS, FOSB, JUN, JUNB, JUND, SOAT1, STAT1, STAT2, STAT3, STAT4, STAT6, STAT5A, STAT5B, KAT2B, CREBBP, EIF4E, OPN1LW, PAG1, PCBP4, SRC, NCOA1
